Automatic matches of the figure's words to Homo sapiens gene names (unchecked): TLR4, TPK1, ECE1, KEAP1, NLRP3

Caption: Mechanistic conclusion. SXC employs a dual therapeutic strategy against VVC by simultaneously addressing symptomatic relief and treating the root causes. For symptomatic management, SXC exhibits direct antifungal activity through inhibiting Candida replication, hyphal development and biofilm formation. At the same time, it mitigates host inflammation, to alleviate mucosal irritation. Beyond symptom control group, SXC targets root causes by disrupting fungal energy metabolism—reducing riboflavin availability to starve pathogens, downregulating Ras1-mediated hyphal/biofilm pathways, and counteracting oxidative stress and pyroptosis in host cells. This dual-action approach offers a comprehensive therapeutic profile that combines rapid symptom alleviation with sustained anti-relapse potential, making SXC a potential remedy for clinical refractory VVC
Paper: Hyssopus cuspidatus Boriss Volatile Extract (SXC): A Dual-Action Antioxidant and Antifungal Agent Targeting Candida albicans Pathogenicity and Vulvovaginal Candidiasis via Host Oxidative Stress Modulation and Fungal Metabolic Reprogramming. Yun-Dan Guo, et al. Antioxidants (Basel). 2025 Sep;14(9). PMC12466673, F8
Pathway figure: Mechanistic conclusion
